N-methylpiperidine
Homo sapiens, Comparative Toxicogenomics Database, MeSH C059226

Effects on cell and tissue processes:
- N-methylpiperidine results in increased negative regulation of monooxygenase activity, in Microsomes, Liver (PMID 28726718)
- [N-methylpiperidine results in increased negative regulation of monooxygenase activity] which results in decreased oxidation of Dextromethorphan, in Microsomes, Liver (PMID 28726718)
- [[N-methylpiperidine results in increased negative regulation of monooxygenase activity] which results in decreased oxidation of Dextromethorphan] which results in decreased chemical synthesis of Dextrorphan, in Microsomes, Liver (PMID 28726718)
- [N-methylpiperidine results in increased negative regulation of monooxygenase activity] which results in decreased oxidation of Mephenytoin, in Microsomes, Liver (PMID 28726718)
- [[N-methylpiperidine results in increased negative regulation of monooxygenase activity] which results in decreased oxidation of Mephenytoin] which results in decreased chemical synthesis of 4-hydroxymephenytoin, in Microsomes, Liver (PMID 28726718)
- [N-methylpiperidine results in increased negative regulation of monooxygenase activity] which results in decreased oxidation of Midazolam, in Microsomes, Liver (PMID 28726718)
- [[N-methylpiperidine results in increased negative regulation of monooxygenase activity] which results in decreased oxidation of Midazolam] which results in decreased chemical synthesis of 1-hydroxymethylmidazolam, in Microsomes, Liver (PMID 28726718)
- [N-methylpiperidine results in increased negative regulation of monooxygenase activity] which results in decreased oxidation of Testosterone, in Microsomes, Liver (PMID 28726718)
- [[N-methylpiperidine results in increased negative regulation of monooxygenase activity] which results in decreased oxidation of Testosterone] which results in decreased chemical synthesis of 6 beta-hydroxytestosterone, in Microsomes, Liver (PMID 28726718)
- [N-methylpiperidine results in increased negative regulation of monooxygenase activity] which results in decreased oxidation of Warfarin, in Microsomes, Liver (PMID 28726718)
- [[N-methylpiperidine results in increased negative regulation of monooxygenase activity] which results in decreased oxidation of Warfarin] which results in decreased chemical synthesis of 7-hydroxywarfarin, in Microsomes, Liver (PMID 28726718)
- N-methylpiperidine results in increased positive regulation of monooxygenase activity, in Microsomes, Liver (PMID 28726718)
- [N-methylpiperidine results in increased positive regulation of monooxygenase activity] which results in increased oxidation of Tacrine, in Microsomes, Liver (PMID 28726718)
- [[N-methylpiperidine results in increased positive regulation of monooxygenase activity] which results in increased oxidation of Tacrine] which results in increased chemical synthesis of velnacrine, in Microsomes, Liver (PMID 28726718)
